Biosynthetic pathway of terpenoids
Biosynthesis of Edible Terpenoids: Hosts and Applications. Mengyu Wang, et al. Foods. 2025 Feb;14(4). PMC11854313, F2

Biosynthetic pathway of terpenoids. (a) Natural and non-natural upstream pathways for the C5 unit precursors isopentenyl diphosphate (IPP) and dimethylallyl diphosphate (DMAPP). Mevalonate pathway (MVA pathway) in yeast and animal cells utilizes acetyl-CoA (Ac-CoA) as the starting substrate, while methylerythritol 4-phosphate pathway (MEP pathway) in gram-negative bacteria and eukaryotic organelles uses 3-phosphoglycerate (G3P) and pyruvate as the starting substrates. In the non-natural isopentenol utilization pathway (IUP), IPP and DMAPP can be synthesized by sequential phosphorylation steps using isopentenol isomers isoprenol and prenol as precursors. (b) Carbon-chain elongation pathway. IPP and DMAPP are condensed to form C10, C15, C20, and other longer terpenoid precursors for monoterpenes, sesquiterpenes, diterpenes, sesterterpenes, triterpenes, and tetraterpenes. (c) The biosynthesis of stevioside is presented as an example to demonstrate terpenoid synthesis. C5 building blocks condensed to form GGPP as the precursor of diterpenes, then terpene synthases or cyclases helped to form the terpene skeleton, followed by the modification step, such as oxidation and glycosylation

Candidate Homo sapiens genes, from OCR of the figure and alias matching: MVK, KLHL27, C5, STS
